# Plp1, proteolipid protein 1 (Rattus norvegicus)

Lipid-related gene in the LIPID MAPS Proteome Database (LMP012453). Gene ID 24943. UniProt P60203.

Synonyms: Plp;
Alternate names: myelin proteolipid protein; lipophilin; proteolipid protein (myelin) 1; Proteolipid protein (Pelizaeus-Merzbacher disease spastic paraplegia 2 uncomplicated); Proteolipid protein (Pelizaeus-Merzbacher disease, spastic paraplegia 2, uncomplicated);
Map Location: Xq35
Disease: Note=Defects in Plp1 are the causee of the dysmyelinating disease MD.
Function: This is the major myelin protein from the central nervous system. It plays an important role in the formation or maintenance of the multilamellar structure of myelin.
Similarity: Belongs to the myelin proteolipid protein family
Subcellular Location: Cell membrane; Multi-pass membrane protein. Myelin membrane . Note=Colocalizes with SIRT2 in internodal regions, at paranodal axoglial junction and Schmidt- Lanterman incisures of myelin sheat
GO function: structural constituent of myelin sheath (IMP); structural molecule activity (IDA)
GO process: astrocyte development (IEA); axon development (IEA); axon ensheathment (IEP); cell maturation (IEA); central nervous system myelination (IEA); glial cell differentiation (IMP); inflammatory response (IEA); integrin-mediated signaling pathway (IPI); long-chain fatty acid biosynthetic process (IEA); myelination (IMP); positive regulation of gene expression (IEA); substantia nigra development (IEA)
GO component: integral component of plasma membrane (TAS); myelin sheath (IEA); plasma membrane (ISS)
Domains: Myelin proteolipid protein PLP; Myelin proteolipid protein PLP, conserved site